Complex: bZIP transcription factor complex, ATF3-BATF3
Organism: Homo sapiens
Complex Portal accession: CPX-6468
Assembly: Heterodimer

Transcription factor complex which binds to a specific DNA consensus sequence to regulate transcription. The DNA recognition sequence depends on the composition of the bZIP dimer with the complex either binding to the preferred region of one of the partners or to a novel bZIP cognate site.

Properties: Dimerization is mediated by the basic leucine-zipper (bZIP) 60-80 amino acid domain, consisting of a highly conserved DNA binding basic region and a more diversified leucine zipper dimerization region. The latter domain adopts an alpha helical structure where leucine, or leucine-like, side chains line up on the same side of the helix and interact with the alpha helix of the leucine zipper of the other family member to enable dimer formation. DNA binding specificity appears to be linked to low-affinity binding sites which guide transcription factors to their cognate target sites.

Gene Ontology: RNA polymerase II transcription regulatory region sequence-specific DNA binding (GO:0000977); RNA polymerase II transcription regulator complex (GO:0090575); nucleus (GO:0005634); DNA-binding transcription factor activity, RNA polymerase II-specific (GO:0000981); regulation of transcription by RNA polymerase II (GO:0006357)

Components:
ATF3 (Cyclic AMP-dependent transcription factor ATF-3, UniProt P18847), 1 copy
BATF3 (Basic leucine zipper transcriptional factor ATF-like 3, UniProt Q9NR55), 1 copy

Evidence: physical interaction evidence used in manual assertion (ECO:0000353); intact:EBI-10890534
References: PMID 32922364, PMID 28186491, PMID 23661758